Category: VEGF signaling pathway; PI3K-Akt signaling pathway
Organism: Homo sapiens
Source: CPAD, pathway category

Members (2):
- GAB1, VEGFA